Organism: Homo sapiens

Regulation collected from pathway and interaction resources:
PGK1 (Phosphoglycerate kinase 1) activates [this gene product] [PhosphoSite, REACH, RLIMS-P, SIGNOR, iPTMnet; PMID 26942675, 31578148, 32737469, 33212041, 27105392, 30283496, 31911580]
[this gene product] ([this gene product]) acts on [this gene product] [DIP, HINT, HPRD, HPRD-phos, Kinexus, Lit-BM-17, PhosphoSite, iPTMnet; PMID 17683942, 18003900, 12177059, 10455013, 16780920]
PDK2 ([Pyruvate dehydrogenase (acetyl-transferring)] kinase isozyme 2, mitochondrial) activates [this gene product] [BioGRID, Cui2007, HINT, HPRD, SPIKE, Wang; PMID 12573248, 26496610, 32707033, 33961781, 16189514]
AKT1 (RAC-alpha serine/threonine-protein kinase) activates [this gene product] [HINT, InnateDB, PhosphoPoint, PhosphoSite, SIGNOR; PMID 27166089, 34278744, 9512493, 27505672]
MYC (Myc proto-oncogene protein) acts on [this gene product] [ACSN; PMID 16517405, 16517406, 17785433]
AKT2 (RAC-beta serine/threonine-protein kinase) activates [this gene product] [InnateDB, PhosphoSite, SIGNOR; PMID 9512493, 27505672]
PPP2CA (Serine/threonine-protein phosphatase 2A catalytic subunit alpha isoform) acts on [this gene product] [Kinexus; PMID 10455013, 12177059]
SRC (Proto-oncogene tyrosine-protein kinase Src) acts on [this gene product] [InnateDB, Kinexus; PMID 18616680, 1148133]
FGFR1 (Fibroblast growth factor receptor 1) activates [this gene product] [PhosphoSite, REACH, SIGNOR, iPTMnet; PMID 22195962]
FLT3 (Receptor-type tyrosine-protein kinase FLT3) acts on [this gene product] [PhosphoSite, REACH, iPTMnet; PMID 22195962]
JAK2 (Tyrosine-protein kinase JAK2) acts on [this gene product] [PhosphoSite, REACH, iPTMnet; PMID 22195962]
PKN2 (Serine/threonine-protein kinase N2) acts on [this gene product] [PhosphoPoint, SPIKE; PMID 17110931]
RET (Proto-oncogene tyrosine-protein kinase receptor Ret) acts on [this gene product] [Kinexus; PMID 12738763]
Signalling regulators without a cited paper, each acts on [this gene product]: ABL1 [PhosphoSite, iPTMnet]; AKT3 [KEGG, PhosphoPoint]; PRKCD, PRKCZ, RPS6KA3 [PhosphoPoint]
Signalling regulators without a cited paper, each activates [this gene product]: CC2D1A, PIK3CA, PIK3CB, PIK3CD, PIK3CG, PIK3R1, PIK3R2, PIK3R3, PIK3R5, PRKAB1 [Wang]; INPP5A, INPP5J, MAPK1 [Cui2007, Wang]
Signalling regulators without a cited paper, each inhibits [this gene product]: OGT [KEGG]
HIF1A (Hypoxia-inducible factor 1-alpha) induces transcription of [this gene product] [GEREDB, KEGG, SIGNOR; PMID 16517405, 17855495, 18269201]
NFKB1 complex induces transcription of [this gene product] [ExTRI, NTNU.Curated; PMID 16267399, 23867003]
NFKB1+NFKB2 complex induces transcription of [this gene product] [ExTRI, NTNU.Curated; PMID 16267399, 23867003]
NFKB1+REL complex induces transcription of [this gene product] [ExTRI, NTNU.Curated; PMID 16267399, 23867003]
NFKB1+RELA complex induces transcription of [this gene product] [ExTRI, NTNU.Curated; PMID 16267399, 23867003]
NFKB1+RELB complex induces transcription of [this gene product] [ExTRI, NTNU.Curated; PMID 16267399, 23867003]
NFKB2 complex induces transcription of [this gene product] [ExTRI, NTNU.Curated; PMID 16267399, 23867003]
NFKB2+REL complex induces transcription of [this gene product] [ExTRI, NTNU.Curated; PMID 16267399, 23867003]
NFKB2+RELA complex induces transcription of [this gene product] [ExTRI, NTNU.Curated; PMID 16267399, 23867003]
NFKB2+RELB complex induces transcription of [this gene product] [ExTRI, NTNU.Curated; PMID 16267399, 23867003]
PPARA (Peroxisome proliferator-activated receptor alpha) represses transcription of [this gene product] [ExTRI, NTNU.Curated; PMID 17669420, 23867003]
REL complex induces transcription of [this gene product] [ExTRI, NTNU.Curated; PMID 16267399, 23867003]
RELA complex induces transcription of [this gene product] [ExTRI, NTNU.Curated; PMID 16267399, 23867003]
RELA+RELB complex induces transcription of [this gene product] [ExTRI, NTNU.Curated; PMID 16267399, 23867003]
RELB complex induces transcription of [this gene product] [ExTRI, NTNU.Curated; PMID 16267399, 23867003]
REL+RELA complex induces transcription of [this gene product] [ExTRI, NTNU.Curated; PMID 16267399, 23867003]
REL+RELB complex induces transcription of [this gene product] [ExTRI, NTNU.Curated; PMID 16267399, 23867003]
ARNT+HIF1A complex induces transcription of [this gene product] [SIGNOR; PMID 16517405]
FOXP3 (Forkhead box protein P3) regulates transcription of [this gene product] [HTRIdb; PMID 20554955]
JUN (Transcription factor Jun) induces transcription of [this gene product] [ExTRI, NTNU.Curated, TRRUST, DoRothEA confidence D; PMID 19910471]
RELA (Transcription factor p65) induces transcription of [this gene product] [ExTRI, NTNU.Curated; PMID 23867003]
hsa-miR-375-3p targets the mRNA of [this gene product] [miRDeathDB, ncRDeathDB; PMID 20215506, 21533613]
hsa-miR-105 targets the mRNA of [this gene product] [miRTarBase; PMID 25280563]
hsa-miR-128a targets the mRNA of [this gene product] [miRTarBase; PMID 26949090]
hsa-miR-214 targets the mRNA of [this gene product] [miRTarBase; PMID 32051833]
hsa-miR-330-5p targets the mRNA of [this gene product] [miRTarBase; PMID 33061606]
hsa-miR-503-3p targets the mRNA of [this gene product] [miRTarBase; PMID 31802909]
hsa-miR-877 targets the mRNA of [this gene product] [miRTarBase; PMID 34078519]
Phosphorylation at Ser25 by [this gene product] [HPRD, KEA, phosphoELM; PMID 12177059, 10455013]; PPP2CA [KEA; PMID 10455013]
Phosphorylation at Tyr136 by FGFR1 [PhosphoSite, SIGNOR; PMID 22195962]
Phosphorylation at Tyr243 by FGFR1 [PhosphoSite, REACH, SIGNOR; PMID 22195962]; JAK2 [PhosphoSite, REACH; PMID 22195962]; FLT3 [PhosphoSite, REACH; PMID 22195962]; ABL1 [PhosphoSite]
Phosphorylation at Tyr244 by FGFR1 [PhosphoSite, SIGNOR; PMID 22195962]
Phosphorylation at Thr338 by PGK1 [PhosphoSite, REACH, RLIMS-P, SIGNOR; PMID 26942675, 27105392, 30283496, 31578148, 31911580]
Phosphorylation at Thr346 by AKT2 [PhosphoSite, SIGNOR; PMID 27505672]; AKT1 [PhosphoSite, SIGNOR; PMID 27505672]
Phosphorylation at Tyr376 by SRC [KEA; PMID 1148133]
Phosphorylation at Ser393 by [this gene product] [HPRD, KEA, phosphoELM; PMID 12177059]
Phosphorylation at Ser396 by [this gene product] [HPRD, KEA, phosphoELM; PMID 12177059, 10455013]; PPP2CA [KEA; PMID 10455013]
Binding partners, no direction known: SETD2 [KEGG]

Intercellular roles and location: extracellular, intracellular, receptor
NetPath pathways: Transforming growth factor beta (TGF-beta) receptor; Tumor necrosis factor (TNF) alpha

Target: PDK1
Identifier: Q15118
Protein name: [Pyruvate dehydrogenase (acetyl-transferring)] kinase isozyme 1, mitochondrial